Muscimol
Caenorhabditis elegans, Comparative Toxicogenomics Database, MeSH D009118

Muscimol affects the activity of protein:
- unc-49 (PMID 24743647)
